Left side:
- 1-(9Z-octadecenoyl)-glycerol [1-oleoylglycerol]: CHEBI:75342; formula C21H40O4, charge 0; SMILES CCCCCCCC/C=C\CCCCCCCC(=O)OCC(O)CO
- 1,2-di-(9Z-octadecenoyl)-glycerol [1,2-dioleoylglycerol]: CHEBI:52323; formula C39H72O5, charge 0; SMILES CCCCCCCC/C=C\CCCCCCCC(=O)OCC(CO)OC(=O)CCCCCCC/C=C\CCCCCCCC
Right side:
- 1,2,3-tri-(9Z-octadecenoyl)-glycerol [triolein]: CHEBI:53753; formula C57H104O6, charge 0; SMILES CCCCCCCC/C=C\CCCCCCCC(=O)OCC(COC(=O)CCCCCCC/C=C\CCCCCCCC)OC(=O)CCCCCCC/C=C\CCCCCCCC
- glycerol: CHEBI:17754; formula C3H8O3, charge 0; SMILES OCC(O)CO
Reaction SMILES (left to right): CCCCCCCC/C=C\CCCCCCCC(=O)OCC(O)CO.CCCCCCCC/C=C\CCCCCCCC(=O)OCC(CO)OC(=O)CCCCCCC/C=C\CCCCCCCC>>CCCCCCCC/C=C\CCCCCCCC(=O)OCC(COC(=O)CCCCCCC/C=C\CCCCCCCC)OC(=O)CCCCCCC/C=C\CCCCCCCC.OCC(O)CO
Status: approved, chemically balanced.

Enzymes curated in Swiss-Prot (7 proteins, 4 organisms):
- Homo sapiens (Human): PNPLA4, Patatin-like phospholipase domain-containing protein 4 (P41247; physiological direction left-to-right; experimental; PMID:15364929); PNPLA2, Patatin-like phospholipase domain-containing protein 2 (Q96AD5; physiological direction left-to-right; experimental; PMID:15364929); PNPLA3, 1-acylglycerol-3-phosphate O-acyltransferase PNPLA3 (Q9NST1; physiological direction left-to-right; experimental; PMID:15364929)
- Bos taurus (Bovine): PNPLA2, Patatin-like phospholipase domain-containing protein 2 (Q2KI18; physiological direction left-to-right; by similarity)
- Mus musculus (Mouse): Pnpla2, Patatin-like phospholipase domain-containing protein 2 (Q8BJ56; physiological direction left-to-right; by similarity); Pnpla3, 1-acylglycerol-3-phosphate O-acyltransferase Pnpla3 (Q91WW7; physiological direction left-to-right; by similarity)
- Rattus norvegicus (Rat): Pnpla2, Patatin-like phospholipase domain-containing protein 2 (P0C548; physiological direction left-to-right; by similarity)

Literature: PMID:15364929

These participants make up RHEA:38327: 1-(9Z-octadecenoyl)-glycerol + 1,2-di-(9Z-octadecenoyl)-glycerol = 1,2,3-tri-(9Z-octadecenoyl)-glycerol + glycerol
Specific form of: a 1-acylglycerol + a 1,2-diacylglycerol = a triacylglycerol + glycerol (RHEA:44436)
